Characterised fungal biosynthetic genes: UCS1025A (FunBGCs)

Organism: Acremonium sp. KY4917

Genes, in cluster order
- ucsJ (QBC88154.1; 348 aa, +): short-chain dehydrogenase/reductase UcsJ